Pathway: lipid IV(A) biosynthesis
Organism: Salmonella arizonae (strain ATCC BAA-731 / CDC346-86 / RSK2980)

Class: Glycolipid biosynthesis

Sub-pathway: lipid IV(A) from (3R)-3-hydroxytetradecanoyl-[acyl-carrier-protein] and UDP-N-acetyl-alpha-D-glucosamine
Step 1 of 6: Acyl-[acyl-carrier-protein]--UDP-N-acetylglucosamine O-acyltransferase, gene lpxA (SARI_02774), UniProt A9MPI0, EC 2.3.1.129
  a (3R)-hydroxyacyl-[ACP] + UDP-N-acetyl-alpha-D-glucosamine = a UDP-3-O-[(3R)-3-hydroxyacyl]-N-acetyl-alpha-D-glucosamine + holo-[ACP] [RHEA:67812]
  Location: Cytoplasm
  Evidence for the pathway: by sequence model
Step 2 of 6: UDP-3-O-acyl-N-acetylglucosamine deacetylase, gene lpxC (SARI_02867), UniProt A9MQB6, EC 3.5.1.108
  a UDP-3-O-[(3R)-3-hydroxyacyl]-N-acetyl-alpha-D-glucosamine + H2O = a UDP-3-O-[(3R)-3-hydroxyacyl]-alpha-D-glucosamine + acetate [RHEA:67816]
  Cofactors: Zn(2+)
  Function: Catalyzes the hydrolysis of UDP-3-O-myristoyl-N-acetylglucosamine to form UDP-3-O-myristoylglucosamine and acetate, the committed step in lipid A biosynthesis.
  Evidence for the pathway: by sequence model
Step 4 of 6: UDP-2,3-diacylglucosamine hydrolase, gene lpxH (SARI_02417), UniProt A9MLB0, EC 3.6.1.54
  UDP-2-N,3-O-bis[(3R)-3-hydroxytetradecanoyl]-alpha-D-glucosamine + H2O = 2-N,3-O-bis[(3R)-3-hydroxytetradecanoyl]-alpha-D-glucosaminyl 1-phosphate + UMP + 2 H(+) [RHEA:25213]
  Cofactors: Mn(2+)
  Location: Cell inner membrane; Peripheral membrane protein; Cytoplasmic side
  Function: Hydrolyzes the pyrophosphate bond of UDP-2,3-diacylglucosamine to yield 2,3-diacylglucosamine 1-phosphate (lipid X) and UMP by catalyzing the attack of water at the alpha-P atom. Involved in the biosynthesis of lipid A, a phosphorylated glycolipid that anchors the lipopolysaccharide to the outer membrane of the cell.
  Evidence for the pathway: by sequence model
Step 5 of 6: Lipid-A-disaccharide synthase, gene lpxB (SARI_02773), UniProt A9MPH9, EC 2.4.1.182
  2-N,3-O-bis[(3R)-3-hydroxytetradecanoyl]-alpha-D-glucosaminyl 1-phosphate + UDP-2-N,3-O-bis[(3R)-3-hydroxytetradecanoyl]-alpha-D-glucosamine = lipid A disaccharide (E. coli) + UDP + H(+) [RHEA:22668]
  a lipid X + a UDP-2-N,3-O-bis[(3R)-3-hydroxyacyl]-alpha-D-glucosamine = a lipid A disaccharide + UDP + H(+) [RHEA:67828]
  Evidence for the pathway: by sequence model
Step 6 of 6: Tetraacyldisaccharide 4'-kinase, gene lpxK (SARI_01977), UniProt A9MHW7, EC 2.7.1.130
  a lipid A disaccharide + ATP = a lipid IVA + ADP + H(+) [RHEA:67840]
  Evidence for the pathway: by sequence model
